vtg2 (ZFIN:ZDB-GENE-001201-2)
GO-CAM causal activity model. Organism: Danio rerio.

Annotated activities:
- vtg2 has lipopolysaccharide binding [PMID 23867754]
- vtg2 has lipoteichoic acid binding [PMID 23867754]
- vtg2 acts causally upstream of or within response to estradiol [PMID 19095286]
- vtg2 acts causally upstream of or within positive regulation of phagocytosis, engulfment [PMID 23867754]